Reaction: 12,13-dihydroxy-(9Z)-octadecenoate (MNXM1370724) [side 1] = 12,13-dihydroxy-(9Z)-octadecenoate (MNXM1370724) [side 2]
Mass and charge balanced. Transport between compartments.
Compounds:
- 12,13-dihydroxy-(9Z)-octadecenoate (MNXM1370724; chebi:84028), C18H33O4, charge -1, SMILES CCCCCC(O)C(O)C/C=C\CCCCCCCC(=O)[O-]

The same reaction in each source database:
- BiGG: 12,13-hydroxyoctadec-9(Z)-enoate [model boundary] = 12,13-hydroxyoctadec-9(Z)-enoate [extracellular]

Names: Exchange of 12,13-Hydroxyoctadec-9(Z)-Enoate

Source identifiers: BiGG EX_CE2049_e
MetaNetX MNXR156437
